# 1D-myo-inositol 1-phosphate phosphohydrolase
KEGG reaction R01185

## Equation
Inositol 1-phosphate + H2O <=> myo-Inositol + Orthophosphate

## Compounds
- H2O (C00001, H2O)
- Orthophosphate (C00009, H3PO4)
- myo-Inositol (C00137, C6H12O6)
- Inositol 1-phosphate (C01177, C6H13O9P)

## Substrate-product pairs
- myo-Inositol / Inositol 1-phosphate (RC00078)

## Pathways
- Inositol phosphate metabolism (map00562)
- Metabolic pathways (map01100)

## Enzymes
- inositol-phosphate phosphatase (EC 3.1.3.25)

## Orthologs
- myo-inositol-1(or 4)-monophosphatase (IMPA, suhB, K01092): human IMPA1, IMPA2; budding yeast INM2, INM1; Arabidopsis IMPL1; E. coli suhB
- inositol-phosphate phosphatase / L-galactose 1-phosphate phosphatase (VTC4, K10047): Arabidopsis VTC4
- inositol-phosphate phosphatase / L-galactose 1-phosphate phosphatase / histidinol-phosphatase (IMPL2, K18649): Arabidopsis IMPL2

## Cross-references
- RHEA: 27673
